Ubiquitin E3 ligase (H2AFY, SPOP, CUL3)

Organism: Homo sapiens

Subunits:
Cullin-3 (CUL3, UniProt Q13618). Core component of multiple cullin-RING-based BCR (BTB-CUL3-RBX1) E3 ubiquitin-protein ligase complexes which mediate the ubiquitination and subsequent proteasomal degradation of target proteins. As a scaffold protein may contribute to catalysis through positioning of the substrate and the ubiquitin-conjugating enzyme. The E3 ubiquitin-protein ligase activity of the complex is dependent on the neddylation of the cullin subunit and is inhibited by the association of the deneddylated cullin subunit with TIP120A/CAND1 (By similarity). The functional specificity of the BCR complex depends on the BTB domain-containing protein as the substrate recognition component. BCR(KLHL42) is involved in ubiquitination of KATNA1. BCR(SPOP) is involved in ubiquitination of BMI1/PCGF4, BRMS1, H2AFY and DAXX, GLI2 and GLI3. Can also form a cullin-RING-based BCR (BTB-CUL3-RBX1) E3 ubiquitin-protein ligase complex containing homodimeric SPOPL or the heterodimer formed by SPOP and SPOPL; these complexes have lower ubiquitin ligase activity. BCR(KLHL9-KLHL13) controls the dynamic behavior of AURKB on mitotic chromosomes and thereby coordinates faithful mitotic progression and completion of cytokinesis. BCR(KLHL12) is involved in ER-Golgi transport by regulating the size of COPII coats, thereby playing a key role in collagen export, which is required for embryonic stem (ES) cells division: BCR(KLHL12) acts by mediating monoubiquitination of SEC31 (SEC31A or SEC31B). BCR(KLHL3) acts as a regulator of ion transport in the distal nephron; by mediating ubiquitination of WNK4. The BCR(KLHL20) E3 ubiquitin ligase complex is involved in interferon response and anterograde Golgi to endosome transport: it mediates both ubiquitination leading to degradation and 'Lys-33'-linked ubiquitination (PubMed:20389280, PubMed:21840486, PubMed:21670212, PubMed:24768539). The BCR(KLHL21) E3 ubiquitin ligase complex regulates localization of the chromosomal passenger complex (CPC) from chromosomes to the spindle midzone in anaphase and mediates the ubiquitination of AURKB. The BCR(KLHL22) ubiquitin ligase complex mediates monoubiquitination of PLK1, leading to PLK1 dissociation from phosphoreceptor proteins and subsequent removal from kinetochores, allowing silencing of the spindle assembly checkpoint (SAC) and chromosome segregation. The BCR(KLHL25) ubiquitin ligase complex is involved in translational homeostasis by mediating ubiquitination and subsequent degradation of hypophosphorylated EIF4EBP1 (4E-BP1). Involved in ubiquitination of cyclin E and of cyclin D1 (in vitro) thus involved in regulation of G1/S transition. Involved in the ubiquitination of KEAP1, ENC1 and KLHL41. In concert with ATF2 and RBX1, promotes degradation of KAT5 thereby attenuating its ability to acetylate and activate ATM.
Core histone macro-H2A.1 (H2AFY, UniProt O75367). Variant histone H2A which replaces conventional H2A in a subset of nucleosomes where it represses transcription. Nucleosomes wrap and compact DNA into chromatin, limiting DNA accessibility to the cellular machineries which require DNA as a template. Histones thereby play a central role in transcription regulation, DNA repair, DNA replication and chromosomal stability. DNA accessibility is regulated via a complex set of post-translational modifications of histones, also called histone code, and nucleosome remodeling. Involved in stable X chromosome inactivation. Inhibits the binding of transcription factors and interferes with the activity of remodeling SWI/SNF complexes. Inhibits histone acetylation by EP300 and recruits class I HDACs, which induces a hypoacetylated state of chromatin. In addition, isoform 1, but not isoform 2, binds ADP-ribose and O-acetyl-ADP-ribose, and may be involved in ADP-ribose-mediated chromatin modulation.
Speckle-type POZ protein (SPOP, UniProt O43791). Component of a cullin-RING-based BCR (BTB-CUL3-RBX1) E3 ubiquitin-protein ligase complex that mediates the ubiquitination of target proteins, leading most often to their proteasomal degradation. In complex with CUL3, involved in ubiquitination and proteasomal degradation of BRMS1, DAXX, PDX1/IPF1, GLI2 and GLI3. In complex with CUL3, involved in ubiquitination of H2AFY and BMI1; this does not lead to their proteasomal degradation. Inhibits transcriptional activation of PDX1/IPF1 targets, such as insulin, by promoting PDX1/IPF1 degradation. The cullin-RING-based BCR (BTB-CUL3-RBX1) E3 ubiquitin-protein ligase complex containing homodimeric SPOP has higher ubiquitin ligase activity than the complex that contains the heterodimer formed by SPOP and SPOPL.